KLRD1
Organism: Homo sapiens
Protein name: Natural killer cells antigen CD94

Receptors in cell-cell communication lists:
1. B2M (Beta-2-microglobulin): listed by Baccin 2019 (via LIANA), OmniPath ligrecextra; most lists have ligand and receptor the other way round; PMID 18448674, 18083576
2. HLA-A (HLA class I histocompatibility antigen, A alpha chain): listed by Baccin 2019 (via LIANA), OmniPath ligrecextra
3. HLA-E (HLA class I histocompatibility antigen, alpha chain E): listed by Baccin 2019 (via LIANA), OmniPath ligrecextra; most lists have ligand and receptor the other way round; PMID 18083576, 9886400, 16189514, 18332182, 9815261, 14734748, 18448674, 9486650
4. HLA-B (HLA class I histocompatibility antigen, B alpha chain): listed by OmniPath ligrecextra; most lists have ligand and receptor the other way round; PMID 16189514, 8046333
5. HLA-C (HLA class I histocompatibility antigen, C alpha chain): listed by OmniPath ligrecextra
6. HLA-G (HLA class I histocompatibility antigen, alpha chain G): listed by OmniPath ligrecextra; most lists have ligand and receptor the other way round; PMID 18083576, 9405670, 16189514, 18332182, 18448674